Proposed model of LFU-induced hMSC osteogenesis
Ultrasound-Generated
Nanoscale Mechanical Stimulation
to Regulate Stem Cell Differentiation. Siddhesh Saigaonkar, et al. ACS Nanosci Au. 2025 Dec 23;6(2). PMC13087965, F7

Proposed model of LFU-induced hMSC osteogenesis. LFU generates 30–65 nm vertical displacement at the cell–ECM interface, which activates the RhoA pathway and promotes optimal myosin contractility to induce osteogenesis
